Protein complexes predicted from mass spectrometry experiments, hu.MAP 3.0, confidence level 5 of 6 (1 is the highest)
Organism: Homo sapiens
Each line gives the genes, then the name.

ARFGAP2, ANKRD49, WDR89, ARFGAP3, FKBPL -> Complex 10836.1
C6orf132, RAPH1, SIRT5, BAIAP2L1, BAIAP2 -> Complex 10837.1
PFN2, VASP, ZYX, ENAH, WBP2, EVL, SESN1 -> Complex 10838.1
SYNGR3, MAOB, DUOXA2 -> Complex 10839.1
RFX1, FOXN2, RFX2, RFX3, FOXJ1 -> Complex 10840.1
EIF5B, UBAP2, CDC42SE1 -> Complex 10841.1
GLRX3, NUBP1, CIAPIN1, GLRX5, Q9H3K6, NDOR1, BOLA1 -> Complex 10842.1
TRIM24, ZNF776, THRSP, TRIM33 -> Complex 10843.1
AHCYL1, ARL9, CKAP2L, FAM13C, AHCYL2, PITX2 -> Complex 10844.1
BCL2L2, TNIP3, BMF -> Complex 10845.1
AIRE, CST3, CSTB, CTSL, CTSB, CTSH, VWA3B -> Complex 10846.1
PALM3, CD69, PCDHGC3 -> Complex 10847.1
LGALS9, LGALS8, PODXL, ABCC4, CD63, CSF3, LGALS3, CD58, PTPRG, ATP2B4, SLC26A2, CLCN3, ITGA1, PTPRJ, ALCAM, NECTIN1, SYPL1, LGALS9B, RRAGB, CD276, LGALS9C, SIGIRR, CSPG4, ATG9A, SLC44A2, KIAA0319L, SLC15A4, NATD1, SLC38A9, TRPM4, SLC9A6, SLC12A9, RRAGC, KIAA1549, RRAGD, SLC17A5, PTGFRN, MRC2, SLC12A6, LNPEP, HEG1, SLC12A4, SLC12A7, SLC30A1, SLC4A7, ENPP4 -> Complex 10848.1
HMMR, EML3, FAM117B, TLK2, GLCCI1, SECISBP2L, SACK1D -> Complex 10849.1
RABEP1, C1orf122, TAX1BP1, CEP192, RABEP2, RABGEF1 -> Complex 10850.1
EPHA1, ESPNL, USP34, DYNC2H1, SMG8, DYNC2LI1, SMG1, SMG9, WDR13, RELCH -> Complex 10851.1
APOE, MMP3, MMRN1, MMEL1, TIGD7 -> Complex 10852.1
ST8SIA3, HLA-F, ST6GALNAC3 -> Complex 10853.1
MAGEB4, MAGEC3, MAGEB10, MAGEB18, MAGEC2 -> Complex 10854.1
PRAF2, RTN2, ARL6IP5, RTN3, HSD17B2, REEP5, IFITM3, ARL6IP1, MOG, RTN1, TMEM128, SVOPL, FAM241A, TMEM170A, SCAMP4, FAM241B, REEP6, MIMS2, TMEM68, PRRT1, TMEM208, RTN4, RABAC1, PILRB -> Complex 10855.1
RFPL4A, FAM90A26, BRD4, BRD2, BRD3, FAM90A1, NSD3, KDM5B -> Complex 10856.1
PHLPP1, USP12, USP46, DMWD, SGO1, PHLPP2, DNAAF11, WDR48, WDR20 -> Complex 10857.1
TBC1D8B, BTNL9, RELL2, AGBL5, MGST2, EPG5 -> Complex 10858.1
LGALS1, ACE, CR2, ENPP1, MEGF9 -> Complex 10859.1
NCAM1, OPCML, TBCC, NTM, SIGLEC9 -> Complex 10860.1
ABL1, MAP2K5, MAPK7, MAP3K3, MAP3K2 -> Complex 10861.1
PPM1G, MACROH2A1, P04908, RBP1, H2AZ1, H2BC17, MCM4, MCM2, P62805, P62807, P68431, SSRP1, MCM6, ARID5B, H2AC20, GON4L, H3-7, HDIP1, MMS22L, MIER3, MIER1, H2BC26, BAHD1, H2BC1, TONSL, CRAMP1, H2BC13, H2AJ, ANP32E, MACROH2A2, CFDP1, CDYL, SUPT16H -> Complex 10862.1
GPC5, HSPG2, FXYD6 -> Complex 10863.1
TLR5, ACOT11, ACOT12, TEKT2 -> Complex 10864.1
APOD, ARHGAP36, Q96JG8 -> Complex 10865.1
NAE1, FAM193B, TRIM10 -> Complex 10866.1
PYCR3, KCTD16, USP9X, KCTD12 -> Complex 10867.1
PIK3IP1, ZNF558, RBM24, RBM38 -> Complex 10868.1
SPIN4, YRDC, SPIN2B, SPINDOC, XPNPEP1, CGGBP1, SPIN1 -> Complex 10869.1
CAPZA2, CAPZB, PAPOLA, CAPZA1, WASHC5, WASHC4, PLEKHO1, CARMIL1, WASHC2A, CARMIL2, RCSD1, PARM1, CRACD, PLEKHO2, ARAP1, KIAA1671, CPVL, MGAT4A, WASHC3, WASHC2C -> Complex 10870.1
OXLD1, RNASE13, PARS2, TRMT2B, HSPB9 -> Complex 10871.1
ERN1, PRF1, GRIN1, PON3, HGSNAT, CADM4, TMEM158, CLEC2B, ASIC4, GABRQ -> Complex 10872.1
CIRBP, ANGEL2, NAA40, LSM14A, PRMT1, PRMT8 -> Complex 10873.1
LUM, LRRC57, LRRC40 -> Complex 10874.1
ZNF785, ZNF688, KDM5C, CYP24A1, GTF3C1, BEND3, GTF3C2, ZNF764, SMARCAD1, GTF3C4, PNMA2, PDZRN3, GTF3C5, GTF3C3 -> Complex 10875.1
